Oxidative stress in diabetes mellitus
Mitochondrial dysfunction, reactive oxygen species, and diabetes mellitus—A triangular relationship: A review. Mia Manojlovic, et al. Biomol Biomed. 2025 Dec 11;26(4). PMC12710611, F1

Oxidative stress in diabetes mellitus. In the state of hyperglycemia, the TCA cycle is fueled by increased mitochondrial pyruvate oxidation, thereby increasing mitochondrial ROS production. In parallel, several pro-oxidative pathways become activated, further amplifying the generation of ROS. These include the AGE and PKC pathways, driven by the accumulation of GA3P, as well as the hexosamine and polyol pathways, activated by hyperglycemia and elevated levels of F-6-P, respectively. Under conditions of hyperglycemia, hexokinase activity may be impaired, limiting the conversion of glucose to G-6-P. Consequently, excess glucose is shunted into the polyol pathway, resulting in substantial NADPH consumption. Since NADPH is essential for GSH regeneration, its depletion suppresses antioxidant defense systems and exacerbates oxidative stress. Within the hexosamine pathway, accumulation of UDP-GlcNAc promotes hyperactivation of O-GlcNAc transferase, leading to protein dysfunction and oxidative damage. Hyperglycemia also drives the activation of NOXs, thereby contributing to the overproduction of ROS. Excessive ROS accumulation causes DNA damage and activates DNA repair enzymes such as PARP-1. PARP-1, in turn, can inactivate GAPDH, leading to the buildup of metabolic intermediates, including GA3P, F-6-P, and G-6-P, which are prone to undergo diverse harmful reactions. Abbreviations: Acetyl-CoA: Acetyl coenzyme A; AGEs: Advanced glycation endproducts; ATP: Adenosine triphosphate; DAG: Diacylglycerol; DHAP: Dihydroxyacetone phosphate; F-6-P: Fructose 6-phosphate; FADH2: Reduced form of flavin adenine dinucleotide cofactor; G-3-P: Glycerol-3-phosphate; G-6-P: Glucose-6-phosphate; GA3P: Glyceraldehyde-3-phosphate; GAPDH: Glyceraldehyde-3-phosphate dehydrogenase; GFAT: Glutamine fructose-6-phosphate amidotransferase; Gln: Glutamine; Glu: Glutamic acid; GSH: Glutathione; HBP: Hexosamine Biosynthetic pathway; HK: Hexokinase; NAD+: Nicotinamide adenine dinucleotide; NADH: Reduced nicotinamide adenine dinucleotide; NADPH: Reduced nicotinamide adenine dinucleotide phosphate; NOXs: NADPH oxidases; OGT: O-linked N-acetylglucosamine transferase; OXPHOS: Oxidative phosphorylation; PFK: Phosphofructokinase; PKC: Protein kinase C; PARP-1: Poly [ADP-Ribose] polymerase-1; RAGEs: Receptor for advanced glycation endproducts; ROS: Reactive oxygen species; TCA: Tricarboxylic acid; UDP-GlcNAc: Uridine diphosphate N-acetylglucosamine
